# schlafen family member 11
KEGG ortholog K24458
Symbol: SLFN11
EC: 3.6.-.-

Functional classification
  KEGG Orthology (KO) > Brite Hierarchies > Protein families: genetic information processing > DNA repair and recombination proteins
  DNA repair and recombination proteins > Eukaryotic type > Check point factors > Other check point factors

Genes in model organisms
  Homo sapiens (human): SLFN11

References
  Mu Y et al. SLFN11 inhibits checkpoint maintenance and homologous recombination repair. EMBO Rep 17:94-109 (2016) doi:10.15252/embr.201540964
